Mur regulon
Agrobacterium tumefaciens str. C58 (Cereon), RegPrecise 3

Biological process: Manganese homeostasis
Effector: Iron ion, (Fe2+)
Regulator family: FUR
Regulator locus tag: Atu0354
Regulog: Mur - Rhizobiales
Regulator type: Transcription factor
Regulation mode: repressor
Size: 5 genes in 2 operons
Method: comparative genomics reconstruction; positions are relative to the first gene's start codon

Regulated operons:
Operon sitA-sitB-sitC-sitD
  Sites: ATTGAGAATGATTTGCAAT at -79 (score 6.1); ATTGCGAGTTAATCGCAAC at -27 (score 4.9)
  sitA (Atu4471): Manganese ABC transporter, periplasmic-binding protein SitA
  sitB (Atu4470): Manganese ABC transporter, ATP-binding protein SitB
  sitC (Atu4469): Manganese ABC transporter, inner membrane permease protein SitC
  sitD (Atu4468): Manganese ABC transporter, inner membrane permease protein SitD
Operon mntH
  Site: TATGAGAATGATTTGCAAT at 5 (score 5.7)
  mntH (Atu1736): Manganese transport protein MntH
